Organism: Homo sapiens
Source: HGNC, mainclass

Members (5):
- BLM, RECQL, RECQL4, RECQL5, WRN

Category: RecQ like helicases